Automatic matches of the figure's words to Homo sapiens gene names (unchecked): ELK1, SRF, PRKCB, RAF1, RELA, TNF, TNFRSF1A, HSPB1, MYD88, IL18, IRAK1, IRAK4, TRAF6, IL1B, TRADD, TRAF2, TRAF5, CD14, LBP, PTGS2, EDNRA, NTSR1, HTR2A, BDKRB1, NOS1, NOS2, F2R, PTGER1, CS, PLN, CXCR1, SRC, TLR4

Caption: Intestinal disease-related pathway including MAPK signaling pathway, NF-kappa B signaling pathway, calcium signaling pathway, and chemokine signaling pathway.
Paper: Systems Pharmacology and Microbiome Dissection of Shen Ling Bai Zhu San Reveal Multiscale Treatment Strategy for IBD. Wei-jie Lv, et al. Oxid Med Cell Longev. 2019;2019:8194804. PMC6612409, Figure 2
Pathway figure: Intestinal disease-related pathway including MAPK signaling pathway, NF-kappa B signaling pathway, calcium signaling pathway, and chemokine signaling pathway
